C5a-C6a:N1a+*-*+O6a:C2b+O5a-C2b+O6a
KEGG reaction class RC00950 (atom-type changes at the reaction centre, the different atoms and the matched atoms)

Substrate-product pairs:
  Acrylic acid / Acrylamide
  Maleic acid / Maleamate
  N3-Fumaroyl-L-2,3-diaminopropanoate / 3-{[(2E)-4-Amino-4-oxobut-2-enoyl]amino}-L-alanine

Reactions:
  Maleic acid + Ammonia <=> Maleamate + H2O (R03540)
  Acrylic acid + Ammonia <=> Acrylamide + H2O (R05551)
  N3-Fumaroyl-L-2,3-diaminopropanoate + L-Glutamine + ATP + H2O <=> 3-{[(2E)-4-Amino-4-oxobut-2-enoyl]amino}-L-alanine + L-Glutamate + AMP + Diphosphate (R12352)

Pathways:
  Styrene degradation (rn00643)
  Nicotinate and nicotinamide metabolism (rn00760)
  Biosynthesis of various antibiotics (rn00998)
  Metabolic pathways (rn01100)
  Biosynthesis of secondary metabolites (rn01110)
  Microbial metabolism in diverse environments (rn01120)

Orthologs:
  amidase [EC:3.5.1.4] (K01426)
  N-3-fumaroyl-(S)-2,3-diaminopropanoate amidotransferase [EC:6.3.5.-] (K01957)
  maleamate amidohydrolase [EC:3.5.1.107] (K13995)
